Relations of Homo sapiens RAP1GDS1 in Comparative Toxicogenomics Database, through Pathway Commons
This database curates links between chemicals and genes. Its gene-to-gene pairs are inferred by rule, often only because both genes are linked to the same chemical, so the cited papers may not show a direct effect.

RAP1GDS1 has its expression controlled by NOG [PMID 27188386].
RAP1GDS1 has its state changed by ABCC1 [PMID 12018890, 23052202, 26598702]; AQP7 [PMID 11972053, 32406909]; AQP9 [PMID 11972053, 15336539, 16968895, 19100828, 19341753, 23563754 and 3 more]; AS3MT [PMID 28537708, 32406909]; CSF3 [PMID 22940758, 26598702]; CTSL [PMID 23968587, 32406909]; GSTO1 [PMID 16930657, 32406909]; OGA; PNP [PMID 12928150, 19248796, 32406909]; SLC2A1 [PMID 17064664, 26598702]; SLCO1B1 [PMID 16479312, 32406909].
RAP1GDS1 is affected by 2-methylcholine [PMID 21179406]; 4,4'-sulfonyldiphenol [PMID 34186270]; Arsenic Trioxide [PMID 25258189, 26598702]; CGP 52608 [PMID 28238834]; acrolein [PMID 32699268]; acrylamide [PMID 32763439]; all-trans-retinoic acid [PMID 33167477]; alpha-pinene [PMID 32699268]; aristolochic acid A [PMID 33212167]; arsenite(3-) [PMID 32406909]; bisphenol A [PMID 23798566, 25047013, 25181051, 29275510, 34186270]; carbamazepine [PMID 25979313]; cisplatin [PMID 27392435]; clozapine [PMID 34122009]; cyclosporin A [PMID 25562108]; diethylstilbestrol [PMID 36621641]; dorsomorphin [PMID 27188386]; entinostat [PMID 26272509, 27188386]; enzyme inhibitor [PMID 23301498]; formaldehyde [PMID 23649840]; glycidyl methacrylate [PMID 36641056]; ivermectin [PMID 32959892]; lead(0) [PMID 19921347]; methylmercury chloride [PMID 28001369]; nickel sulfate [PMID 22714537].
RAP1GDS1 is affected by ozone [PMID 32699268]; phenylmercury acetate [PMID 27188386]; potassium chromate [PMID 22714537]; sunitinib [PMID 31533062]; tert-butyl hydroperoxide [PMID 15336504]; valproic acid [PMID 23179753, 24383497, 25979313, 26272509, 27188386, 29154799]; volatile organic compound [PMID 32699268].
RAP1GDS1 is in a complex with G3BP1; RORA.